SynGO synapse annotation of Sacm1l
GO-CAM causal activity model. Organism: Mus musculus.
Rationale: Fig. 6 (C) SAC1 silencing increased GluA1 surface levels and abolished the effect of TOFA treatment. Surface GluA1 after TOFA treatment (20 μg/ml, 2 h) was detected in nonpermeabilized neurons by immunocytochemistry. Results are the mean ± SEM from two independent experiments performed by biological duplicates (twoway ANOVA followed by Bonferroni's comparison test; *, P < 0.05 and **, P < 0.01). shRandom + vehicle (1.00 ± 0.09, n = 35), shRandom + TOFA (0.44 ± 0.06, n = 32), shSAC1 + vehicle (0.90 ± 0.13, n = 34), and shSAC1 + TOFA (1.48 ± 0.09, n = 20). Scale bars = 5 μm. n.s, not significant. (F) SAC1 overexpression decreased surface levels of GluA1 and abolished the effect of TOFA treatment in cortical neurons. Neurons, transduced as explained above, were treated with TOFA at 14-15 DIV. Results are the mean ± SEM from two independent experiments performed by biological duplicates (two-way ANOVA followed by Bonferroni's comparison test; ***, P < 0.001). EV + vehicle (1.00 ± 0.05, n = 36), shRandom + TOFA (0.27 ± 0.03, n = 36), SAC1 + vehicle (0.46 ± 0.04, n = 39), and shSAC1 + TOFA (0.36 ± 0.05, n = 36). Scale bars = 5 μm. 16/02/2021 Dnyanada: The paper presents the CPT1C-Malonyl CoA-SAC1 pathway that regulates GluA1 trafficking (Figure 10). SAC1 activity negatively regulates the exocytic insertion of GluA1. CPT1C-Malonyl CoA inhibits SAC1 activity and promotes insertion of GluA1 from the TGN to the plasma membrane. TOFA is an acetyl-CoA analogue that inhibits the malonyl-CoA formation and significantly reduces the levels of GluA1 at the PM compared with control cells. However, treatment with TOFA did not alter the effect of SAC1 on surface GluA1 levels (overexpression led to a decrease and silencing led to an increase) indicating that SAC1 is downstream of the malonyl-CoA/CPT1C axis and directly regulates exocytic insertion of GluA1.. Experimental description: Literal from M&M "Cell culture and treatments Primary cortical mouse neurons were prepared from E16 WT or CPT1C KO embryos, cultured, and maintained as described previously..." "SAC1 and GluA1 cDNAs were obtained by RT-PCR from mice brain tissue, using TRIzol (15596018; Life Technologies) for RNA isolation, Mu-MLV (#3022-1; Lucigen) as a reverse transcription, and the Q5 DNA polymerase (M0491L; New England Biolabs). SAC1 and GluA1 were cloned in pmTurquoise2 (mTurquoise2-SAC1 and mTurquoise2-GluA1). SAC1 was also cloned in the lentiviral pWPI-IRES-GFP plasmid (pWPI-SAC1-IRES-GFP).

Annotated activities:
1. activity of Sacm1l [RNAi, cell-based assay, confocal microscopy, over expression analysis: PMID 32931550]
   part of: exocytic insertion of neurotransmitter receptor to postsynaptic membrane (occurs in glutamatergic synapse (part of cerebral cortex)) [PMID 32931550]

Gene products: Sacm1l